# Methyl farnesoate
KEGG compound C16503
Also called: Methyl (2E,6E)-farnesoate

[Properties]
* Formula: C16H26O2
* Exact mass: 250.1933
* Mol weight: 250.38

[Reactions]
* Farnesoic acid + S-Adenosyl-L-methionine <=> Methyl farnesoate + S-Adenosyl-L-homocysteine (R08147, EC 2.1.1.325)
* Methyl farnesoate + [Reduced NADPH---hemoprotein reductase] + Oxygen <=> Juvenile hormone III + [Oxidized NADPH---hemoprotein reductase] + H2O (R08148, EC 1.14.14.127)

[Pathways]
* Insect hormone biosynthesis (map00981)
* Metabolic pathways (map01100)

[Cross-references]
* CAS: 10485-70-8
* PubChem: 47205799
* ChEBI: 80535
* NIKKAJI: J38.779G
